A metabolic sensor governing cell size in bacteria
A metabolic sensor governing cell size in bacteria. Richard B. Weart, et al. Cell. ;130(2):335-347. PMC1971218, F6

(A) In nutrient-rich media, abundant glucose results in high rates of flux through the glucolipid biosynthesis pathway (black arrows) driving UgtP to the septal site where it inhibits FtsZ assembly and delays maturation of the division apparatus. (B) UgtP delays division in short cells by inhibiting FtsZ assembly and/or extending the length of the Z period (C) Nutrient-dependent localization of UgtP couples maturation of the division apparatus to growth rate. Under nutrient-rich conditions (left), active UgtP (green) is distributed throughout the cytoplasm and concentrates at the cytokinetic ring (red) in an FtsZ-dependent manner. During growth in nutrient-poor medium (right), UgtP expression levels are reduced and the remaining protein is sequestered in randomly positioned foci. (D) A homeostatic circuit coordinates cell size with division on a cell autonomous level. A temporal signal “licenses” a bacterial cell to divide, however, UgtP-dependent inhibition of FtsZ assembly either delays FtsZ ring formation or extends the Z-period until the cell reaches critical mass. Once critical mass is achieved, a second nutrient-dependent sensor relieves division inhibition and permits progression through the remainder of the division cycle. (E) Carbon flow through the glucolipid biosynthesis pathway is responsible for the majority of the increase in cell size under conditions that promote multifork replication (shaded area). Wild type cells (blue line) cultured under nutrient-rich conditions are ~2-fold longer than their slow growing counterparts. In the absence of carbon flow through the glucolipid biosynthesis pathway (dashed red line) cell size remains relatively constant regardless of growth rate.
